Caption: KEGG pathway analysis. (A) KEGG pathway map of fatty acid degradation signaling pathway; (B) KEGG pathway map of valine, leucine and isoleucine degradation signaling pathway. n = 4/group. LFD: low-fat-diet group; HFD: high-fat-diet group; HFD + EA: high-fat-diet supplemented with ellagic acid; HFD + EA + BC77: high-fat-diet supplemented with ellagic acid and W. coagulans BC77; HFD + EA + BC2000: high-fat-diet supplemented with ellagic acid and W. coagulans BC2000.
Paper: Weizmannia coagulans BC2000 Plus Ellagic Acid Inhibits High-Fat-Induced Insulin Resistance by Remodeling the Gut Microbiota and Activating the Hepatic Autophagy Pathway in Mice. Long Jin, et al. Nutrients. 2022 Oct;14(19):4206. PMC9572659, F7
Pathway figure: Weizmannia coagulans BC2000 Plus Ellagic Acid Inhibits High-Fat-Induced Insulin Resistance by Remodeling the Gut Microbiota and Activating the Hepatic Autophagy Pathway in Mice
